ATP synthase subunit beta (gene ATP5B, UniProt Q0QEM9, BMDBP00762)

Organism: Bos taurus
Type: enzyme
General function: Energy production and conversion
Specific function: Produces ATP from ADP in the presence of a proton gradient across the membrane.

Associated metabolites
ADP; Hydrogen